Organism: Saccharomyces cerevisiae S288C
Location: Membrane; Multi-pass membrane protein
General function: Involved in transmembrane transporter activity
Specific function: High-affinity uptake of alpha-glucosides such as maltose, turanose, isomaltose, alpha-methylglucoside, maltotriose, palatinose, trehalose, melezitose and glucose. Acts with the concomitant transport of protons into the cell (symport system)

## Pathways
Glycolysis I (PW002386)

## Metabolites
Maltose; hydron

## Gene Ontology
Component: intrinsic to membrane; integral to membrane; cell part; membrane; membrane part
Function: transporter activity; transmembrane transporter activity; substrate-specific transmembrane transporter activity
Process: transmembrane transport; establishment of localization; transport

## References
PMID 8594329, PMID 9090054, PMID 9169869, PMID 10618490, PMID 12210897, PMID 16847258

Protein: General alpha-glucoside permease (MAL11, YGR289C, UniProt P53048); also called Maltose permease MAL11, Maltose transport protein MAL11